Target: IFNAR1
Organism: Homo sapiens
Identifier: P17181
Protein name: Interferon alpha/beta receptor 1

Regulation collected from pathway and interaction resources:
- TYK2 (Non-receptor tyrosine-protein kinase TYK2) activates IFNAR1 [BioGRID, Cellinker, DIP, HINT, HPRD, InnateDB, LMPID, MPPI, Macrophage, PhosphoNetworks, PhosphoPoint, PhosphoSite, REACH, SIGNOR, SPIKE, Sparser, Wang, iPTMnet, phosphoELM; PMID 10523853, 9733772, 16551269, 24704786, 7526154, 14647450, 15337770, 33961781, 7559568, 8524272, 8605876, 8628273, 8702790, 9461596, 95059042, 9677371, 8700538, 12220192, 34813358, 9121453, 18166147, 20937132, 21949722, 21994561, 23223197, 16189514]
- IFNB1 (Interferon beta) activates IFNAR1 [CellCall, CellTalkDB, DIP, DLRP, Fantom5, Guide2Pharma, HINT, HPMR, HPRD, KEGG, Macrophage, Ramilowski2015, SIGNOR, STRING, SignaLink3, UniProt, Wang, connectomeDB2020, iTALK, scConnect; PMID 112785381834641, 11278538, 10049744, 7592797, 29311663, 33961781, 1834641, 18, 7623815, 18988627, 23331499, 8181059]
- PRKD2 (Serine/threonine-protein kinase D2) acts on IFNAR1 [PhosphoSite, iPTMnet; PMID 15337770, 16551269, 19948722, 21666722, 21695243, 21865166, 23129613, 26676772]
- IFNA1 activates IFNAR1 [CellCall, CellTalkDB, DLRP, Fantom5, Guide2Pharma, HPMR, HPRD, KEGG, Ramilowski2015, SIGNOR, SignaLink3, UniProt, Wang, connectomeDB2020, iTALK, scConnect; PMID 11698684, 21856167, 7932753, 79, 8181059, 23331499]
- JAK1 (Tyrosine-protein kinase JAK1) acts on IFNAR1 [Cellinker, DIP, HINT, InnateDB, KEGG, Li2012, Lit-BM-17, REACH; PMID 16551269, 9334213, 33961781, 8524272, 25386349]
- IFNA2 (Interferon alpha-2) activates IFNAR1 [CellCall, CellTalkDB, Cui2007, DIP, DLRP, Fantom5, Guide2Pharma, HINT, HPRD, Ramilowski2015, STRING, UniProt, Wang, connectomeDB2020, iTALK, scConnect; PMID 1834641, 7592797, 9334213, 21854986]
- IFNW1 (Interferon omega-1) activates IFNAR1 [CellCall, CellTalkDB, DLRP, Fantom5, Guide2Pharma, HINT, HPMR, HPRD, Ramilowski2015, SIGNOR, STRING, UniProt, Wang, connectomeDB2020, iTALK, scConnect; PMID 11278538, 21854986, 1834641, 18]
- IFNK (Interferon kappa) activates IFNAR1 [CellCall, Guide2Pharma, SignaLink3, Wang, connectomeDB2020, scConnect; PMID 17208301, 23331499, 22410872]
- PTPN6 (Tyrosine-protein phosphatase non-receptor type 6) inhibits IFNAR1 [HPRD, InnateDB, SPIKE, Wang; PMID 8524272, 9029147, 16189514]
- CSNK1A1 (Casein kinase I isoform alpha) inhibits IFNAR1 [HPRD, PhosphoSite, SPIKE, Sparser, iPTMnet, phosphoELM; PMID 29793495, 19805514]
- IFNA17 (Interferon alpha-17) activates IFNAR1 [CellCall, CellTalkDB, DLRP, Guide2Pharma, Macrophage, Ramilowski2015, UniProt, Wang, connectomeDB2020, iTALK, scConnect; PMID 21856167, 7623815]
- IFNA8 (Interferon alpha-8) activates IFNAR1 [CellCall, CellTalkDB, DIP, DLRP, Guide2Pharma, Ramilowski2015, STRING, UniProt, Wang, connectomeDB2020, iTALK, scConnect; PMID 21856167, 7592797]
- IFNE (Interferon epsilon) activates IFNAR1 [CellCall, CellTalkDB, UniProt, Wang, connectomeDB2020; PMID 32196115, 22410872]
- IL36G (Interleukin-36 gamma) activates IFNAR1 [SignaLink3; PMID 17208301, 23331499]
- MAPK14 (Mitogen-activated protein kinase 14) acts on IFNAR1 [InnateDB, PhosphoSite, Sparser, iPTMnet; PMID 21695243, 28122987]
- IFNA10 (Interferon alpha-10) activates IFNAR1 [CellCall, CellTalkDB, DLRP, Guide2Pharma, Ramilowski2015, UniProt, Wang, connectomeDB2020, iTALK, scConnect; PMID 21856167]
- IFNA14 (Interferon alpha-14) activates IFNAR1 [CellCall, CellTalkDB, DLRP, Guide2Pharma, Ramilowski2015, STRING, UniProt, Wang, connectomeDB2020, iTALK, scConnect; PMID 21856167]
- IFNA16 (Interferon alpha-16) activates IFNAR1 [CellCall, CellTalkDB, DLRP, Guide2Pharma, Ramilowski2015, STRING, UniProt, Wang, connectomeDB2020, iTALK, scConnect; PMID 21856167]
- IFNA21 (Interferon alpha-21) activates IFNAR1 [CellCall, CellTalkDB, DLRP, Guide2Pharma, Ramilowski2015, UniProt, Wang, connectomeDB2020, iTALK, scConnect; PMID 21856167]
- IFNA4 (Interferon alpha-4) activates IFNAR1 [CellCall, CellTalkDB, DLRP, Guide2Pharma, Ramilowski2015, UniProt, Wang, connectomeDB2020, iTALK, scConnect; PMID 21856167]
- IFNA5 (Interferon alpha-5) activates IFNAR1 [CellCall, CellTalkDB, DLRP, Guide2Pharma, Ramilowski2015, UniProt, Wang, connectomeDB2020, iTALK, scConnect; PMID 21856167]
- IFNA6 (Interferon alpha-6) activates IFNAR1 [CellCall, CellTalkDB, DLRP, Guide2Pharma, Ramilowski2015, STRING, UniProt, Wang, connectomeDB2020, iTALK, scConnect; PMID 21856167]
- IFNA7 (Interferon alpha-7) activates IFNAR1 [CellCall, CellTalkDB, DLRP, Guide2Pharma, Ramilowski2015, UniProt, Wang, connectomeDB2020, iTALK, scConnect; PMID 21856167]
- IL10RB (Interleukin-10 receptor subunit beta) acts on IFNAR1 [Cellinker; PMID 23769803]
- LCK (Tyrosine-protein kinase Lck) acts on IFNAR1 [HPRD, PhosphoPoint; PMID 9403695]
- MAPK1 (Mitogen-activated protein kinase 1) acts on IFNAR1 [HPRD, PhosphoPoint; PMID 9029147]
- MMP9 (Matrix metalloproteinase-9) acts on IFNAR1 [CellTalkDB; PMID 28122987]
- PIK3CA (Phosphatidylinositol 4,5-bisphosphate 3-kinase catalytic subunit alpha isoform) acts on IFNAR1 [Cellinker; PMID 10542297]
- PRKACA (cAMP-dependent protein kinase catalytic subunit alpha) acts on IFNAR1 [HPRD, PhosphoPoint; PMID 9029147]
- ZAP70 (Tyrosine-protein kinase ZAP-70) acts on IFNAR1 [HPRD, PhosphoPoint; PMID 9403695]
- Signalling regulators without a cited paper, each inhibits IFNAR1: CBL, CBLB, CBLC, SOCS1, SOCS2, SOCS3, SOCS4, SOCS5, SOCS7 [Wang]
- Signalling regulators without a cited paper, each acts on IFNAR1: IFNA13 [Ramilowski2015]
- Signalling regulators without a cited paper, each activates IFNAR1: IFNG [KEGG, Wang]
- PARP1 (Poly [ADP-ribose] polymerase 1) regulates transcription of IFNAR1 [TRRUST; PMID 19501422]
- STAT3 (Signal transducer and activator of transcription 3) induces transcription of IFNAR1 [ARACNe-GTEx, TRRUST, DoRothEA confidence A; PMID 18550668]
- TP73 (Tumor protein p73) regulates transcription of IFNAR1 [HTRIdb; PMID 21245298]
- Phosphorylation at Tyr466 by TYK2 [HPRD, KEA, PhosphoNetworks, PhosphoSite, REACH, SIGNOR, Sparser, phosphoELM; PMID 8605876, 8700538, 9677371, 20937132, 21949722, 21994561, 23223197]
- Phosphorylation at Tyr481 by TYK2 [HPRD, KEA, PhosphoNetworks, PhosphoSite, SIGNOR, phosphoELM; PMID 7526154, 95059042]
- Phosphorylation at Ser532 by MAPK14 [PhosphoSite, Sparser; PMID 21695243]
- Phosphorylation at Ser535 by CSNK1A1 [HPRD, PhosphoSite, Sparser, phosphoELM; PMID 29793495]; PRKD2 [PhosphoSite]
- Binding partners, no direction known: FBXW11 [ELM, HINT, HPRD, InnateDB, IntAct, LMPID; PMID 14532120, 15337770, 18056411, 33961781]; IFNAR2 [BioGRID, DIP, HPRD, InnateDB, Lit-BM-17, Wang; PMID 26008745, 8969169, 15389589, 21854986]; PRMT1 [HPRD, InnateDB, Lit-BM-17, SPIKE; PMID 9029147, 16713569]; PTPN11 [HPRD, SPIKE; PMID 9029147, 16189514]; RACK1 [HPRD, SPIKE; PMID 11301323, 16189514]; STAT2 [BioGRID, HINT, HPRD, InnateDB, IntAct, Lit-BM-17, Macrophage, Wang; PMID 7559568, 8605876, 12220192, 9121453, 9677371, 11786546, 15356134]; STAT3 [HPRD, InnateDB, SPIKE, Wang; PMID 8626489, 16189514]

Intercellular roles and location: adhesion, cell adhesion, cell surface, extracellular, intracellular, plasma membrane, plasma membrane transmembrane, receptor, transmembrane, transmembrane predicted
SignaLink pathways: JAK/STAT